A compound

Properties:
- Formula: C38H48O22
- Exact mass: 856.2637
- Mol weight: 856.77

Classification:
- Dietary phytochemicals [br08012.html] > Other phytochemicals

Name of this compound: Sesaminol triglucoside
KEGG compound C22598

Cross-references:
- PubChem: 497619957
